Reaction: Fe(2+) + PD00260 = CPLX0-7620
Not balanced or not checked.
Compounds:
- Fe(2+) (MNXM1370983; chebi:29033), Fe, charge 2, SMILES [Fe+2]
- PD00260 (MNXM588824; seedM:cpd29452)
- CPLX0-7620 (MNXM507130; seedM:cpd29121)

The same reaction in each source database:
- ModelSEED: Fe+2 + PD00260 = CPLX0-7620

Names: RXN0-5252.c

Source identifiers: ModelSEED rxn28690
MetaNetX MNXR178444
